Gnb3 (MGI:MGI:95785)
Organism: Mus musculus
Type: Gene Ontology causal activity model

Annotated activities:
- Gnb3 has GTPase activity [author statement supported by traceable reference: PMID 1543505]
- Gnb3 acts causally upstream of or within G protein-coupled receptor signaling pathway [author statement supported by traceable reference: PMID 1543505]
- Gnb3 has spectrin binding [sequence orthology: PMID 23704327]
Other statements:
- Gnb3 (located in dendrite (part of ON-bipolar cell)) [direct assay: PMID 12454992]
- Gnb3 (located in dendrite (part of rod bipolar cell)) [direct assay: PMID 12454992]
- Gnb3 (part of heterotrimeric G-protein complex) [author statement supported by traceable reference: PMID 1543505]